Relations of Homo sapiens BPY2 in Comparative Toxicogenomics Database, through Pathway Commons
Pathway Commons computed the links between genes from records about chemicals. Many just mean that two genes share a chemical or a treatment in the cited papers.

BPY2 is affected by CGP 52608 [PMID 28238834]; aflatoxin B1 [PMID 27153756]; isotretinoin [PMID 20436886].
BPY2 is in a complex with RORA.